Organism: Mus musculus
Source: CORUM
Purification: electron microscopy;  pull down
Reference: PMID 16308567

Subunits (2):
- Kcnj11 (potassium inwardly rectifying channel, subfamily J, member 11): ATP-sensitive inward rectifier potassium channel 11
- Abcc8 (ATP-binding cassette, sub-family C member 8): ATP-binding cassette sub-family C member 8 

Complex: Kir6.2-Sur1 complex
The close juxtaposition of Kir6.2 and SUR1 subunits in both transmembrane and cytosolic domains provides for extensive intersubunit interactions and is consistent with earlier studies demonstrating physical interactions between SUR1 and Kir6.2 within both transmembrane and cytosolic domains. A fusion protein of rat SUR1 and mouse Kir6.2 was used for analysis.
Synonyms: K(ATP) channel complex
Functions: nucleotide binding; cation transmembrane transporter activity; cation transport; ion channel activity; ATPase activity, coupled to transmembrane movement of substances; plasma membrane
